Data on one enzyme class from the literature (BRENDA) (part 1 of 3)
Reaction: (3Z)-dodec-3-enoyl-CoA = (2E)-dodec-2-enoyl-CoA

Natural substrates and products:
- auxiliary enzyme required for beta-oxidation of unsaturated fatty acids; Saccharomyces cerevisiae [Mursula 2000]
- auxiliary enzyme that is essential for the operation of the major pathway of oleate beta-oxidation; Rattus norvegicus [Ren 2003]
- catalyzes the transformation of 3-cis- and 3-trans-enoyl-CoA esters arising during the stepwise degradation of cis-, mono-, and polyunsaturated fatty acids to the 2-trans-enoyl-CoA intermediates; Homo sapiens [Walewski 2010]
- enzyme is important for the degradation of unsaturated fatty acids in the beta-oxidation system; Rattus norvegicus, Mus musculus [Yokota 1993, Kärki 1987, Stoffel 1993]
- enzyme is responsible for the positional and geometric isomerization of beta,gamma-unsaturated fatty acyl-CoA intermediates arising during beta-oxidation of unsaturated long-chain fatty acids; Rattus norvegicus [Stoffel 1978]
- enzyme participates in the degradation of unsaturated fatty acids through beta-oxidation; Arabidopsis thaliana [Goepfert 2008]
- involved in mitochondrial beta-oxidation of unsaturated fatty acids. Decreased levels of this enzyme in metastatic breast cancer cells might have impact on the aberrant behavior of cancer cells; Homo sapiens [Vydra 2008a]
- involved in the enzymatic degradation of the cis-olefinic system of monounsaturated and polyunsaturated fatty acids; Rattus norvegicus [Stoffel 1979]
- key enzyme for the beta-oxidation of unsaturated fatty acids; Rattus norvegicus [Li 2002]
- key enzyme in mitochondrial beta-oxidation of unsaturated fatty acids; Rattus norvegicus [Muller-Newen 1991]
- key enzyme in the degradation of unsaturated fatty acids; Rattus norvegicus [Muller-Newen 1993]
- main pathway for 9-cis,11-trans-octadecadienoic acid degradation requires the participation of DELTA3,DELTA2-enoyl-CoA isomerase; Saccharomyces cerevisiae, Saccharomyces cerevisiae BJ1991 [Bogdawa 2005]
- mitochondrial enzyme is markedly induced by peroxisome proliferators, di-(2-ethylhexyl)phthalate and clofibrate; Rattus norvegicus [Yokota 1989]
- oleate is mostly (about 90%) degraded via beta-oxidation in Escherichia coli. A small amount of 2-trans,5-cis-tetradecadienoyl-CoA is diverted from the pathway via conversion to 3,5-cis-tetradecadienoyl-CoA by DELTA3,DELTA2-enoyl-CoA isomerase. The CoA-bound intermediate, which would strongly inhibit beta-oxidation if allowed to accumulate, is hydrolyzed and the resultant 3,5-tetradecadienoate is excreted into the growth medium.; Escherichia coli, Escherichia coli B / ATCC 11303 [Ren 2004]
- one of the key enzymes involved in fatty acid oxidation; Rattus norvegicus [Yu 2006]
- the enzyme is essential for the beta-oxidation of unsaturated fatty acids; Saccharomyces cerevisiae [Geisbrecht 1998]
- the enzyme is essential for unsaturated fatty acid metabolism; Mus musculus, Homo sapiens [Geisbrecht 1999a]
- the enzyme is involved in beta-oxidation of unsaturated fatty acids; Rattus norvegicus [Gurvitz 1999]
- the synthesis of polyhydroxyalkanoate in cells grown in media containing 10-cis-heptadecenoic acid is dependent on the presence of DELTA3,DELTA2-enoyl-CoA isomerase activity. Degradation of 10-trans-heptadecenoic acid through beta-oxidation is severly reduced in mutants devoid of DELTA3,DELTA2-enoyl-CoA isomerase. The synthesis of the intermediate 3-trans-enoyl-CoA in the absence of the DELTA3,DELTA2-enoyl-CoA isomerase leads to the blockage of the direct multifunctional enzyme dependent pathway in vivo; Saccharomyces cerevisiae, Saccharomyces cerevisiae BJ1991 [Robert 2005]
- (3Z)-enoyl CoA -> (2Z)-enoyl CoA; Homo sapiens [Onwukwe 2015b]
- a (3E)-alk-3-enoyl-CoA -> a (2E)-alk-2-enoyl-CoA; Saccharomyces cerevisiae, Saccharomyces cerevisiae BY4733 [Geisbrecht 1999b]
- a (3Z)-alk-3-enoyl-CoA -> a (2E)-alk-2-enoyl-CoA; Saccharomyces cerevisiae, Saccharomyces cerevisiae BY4733 [Geisbrecht 1999b]

Substrates and products:
- MECI is most active in catalyzing the 3-cis/2-trans isomerization, ECI has a preference for the 3-trans/2-trans isomerization, and MFE1 is the optimal isomerase for the 2,5-/3,5-isomerization. 3-cis/2-trans and 2,5/3,5 isomerization in mitochondria are catalyzed overwhelmingly by MECI, whereas ECI contributes significantly to the 3-trans/2-trans isomerization. In peroxisomes, ECI is predicted to be the dominant enzyme for the 3-cis/2-trans and 3-trans/2-trans isomerization of long chain intermediates; Rattus norvegicus [Zhang 2002]
- in addition to the peroxisomal trifunctional enzyme and the mitochondrial enzyme which shows a preference for short-chain substrates, a separate isomerase with a preference for C10-C12 substrates is observed; Rattus norvegicus [Kilponen 1990]
- no specificity for DELTA3-cis-enoyl-CoA esters of chain length between C6 and C16; Rattus norvegicus [Stoffel 1979]
- only one catalytic base, Glu158, is involved in shuttling the proton from the C2 carbon atom of the substrate, DELTA3-enol-CoA, to the C4 atom of the product DELTA2-enoyl-CoA; Saccharomyces cerevisiae [Mursula 2001]
- the peroxisomal protein Yor180Cp associates with the enzyme in vivo; Saccharomyces cerevisiae, Saccharomyces cerevisiae BY4733 [Geisbrecht 1999b]
- the velocity ratios with 3-trans-C6:C10:C12-enoyl-CoA is 1:2.1:1.2 for the liver enzyme and 1:3.4:2.3 for the heart enzyme; Homo sapiens [Kilponen 1993]
- (3E)-undecenoyl CoA -> (2E)-undecenoyl CoA (intermediate of beta-oxidation of (10Z)-heptadecenoic acid. In vivo enzyme activity tests of the proteins encoded by AtECI1, AtECI2, and AtECI3 by complementation of the Saccharomyces cerevisiae double mutant eciDELTAdci1DELTA with deletions of the genes, DELTA2,DELTA3-enoyl-CoA isomerase and DELTA3,4,DELTA2,4-dienoyl CoA isomerase); Arabidopsis thaliana [Goepfert 2008]
- (3E,7Z)-tridecedienoyl CoA -> (2E,7Z)-tridecedienoyl CoA (intermediate of beta-oxidation of 10Z-heptadecenoic acid. In vivo enzyme activity tests of the proteins encoded by AtECI1, AtECI2, and AtECI3 by complementation of the Saccharomyces cerevisiae double mutant eciDELTAdci1DELTA with deletions of the genes, DELTA2,DELTA3-enoyl-CoA isomerase and DELTA3,4,DELTA2,4-dienoyl CoA isomerase); Arabidopsis thaliana [Goepfert 2008]
- (3Z)-nonenoyl CoA -> (2Z)-nonenoyl CoA; Rattus norvegicus, Mus musculus [Van Weeghel 2014]
- (3Z)-nonenoyl CoA -> (2Z)-nonenoyl CoA (intermediate of beta-oxidation of (10Z)-heptadecenoic acid. In vivo enzyme activity tests of the proteins encoded by AtECI1, AtECI2, and AtECI3 by complementation of the Saccharomyces cerevisiae double mutant eciDELTAdci1DELTA with deletions of the genes, DELTA2,DELTA3-enoyl-CoA isomerase and DELTA3,4,DELTA2,4-dienoyl CoA isomerase); Arabidopsis thaliana [Goepfert 2008]
- 2-trans,5-cis-octadienoyl-CoA -> 3-cis,5-cis-octadienoyl-CoA; Rattus norvegicus [Zhang 2002]
- 2-trans,5-cis-tetradecadienoyl-CoA -> 3,5-cis-tetradecadienoyl-CoA; Escherichia coli, Escherichia coli B / ATCC 11303 [Ren 2004]
- 2-trans,5-cis-tetradecadienoyl-CoA -> 3-cis,5-cis-tetradecadienoyl-CoA; Rattus norvegicus [Zhang 2002]
- 3-cis-decenoyl-CoA -> ?; Saccharomyces cerevisiae, Saccharomyces cerevisiae BY4733 [Geisbrecht 1999b]
- 3-cis-dodecenoyl-CoA -> 2-trans-dodecenoyl-CoA; Rattus norvegicus, Sus scrofa, Bos taurus [Muller-Newen 1991, Euler-Bertram 1990]
- 3-cis-hexenoyl-CoA -> 2-trans-hexenoyl-CoA; Rattus norvegicus [Zhang 2002]
- 3-cis-Hexenoyl-CoA -> ?; Sus scrofa [Miscowicz 1979]
- 3-cis-Hexenoyl-CoA -> ? (most effective substrate); Cucumis sativus [Engeland 1991]
- 3-cis-octenoyl-CoA -> 2-trans-octenoyl-CoA; Saccharomyces cerevisiae, Homo sapiens, Rattus norvegicus [Geisbrecht 1998, Geisbrecht 1999a, Zhang 2002]
- 3-cis-Tetradecenoyl-CoA -> 2-trans-Tetradecenoyl-CoA; Escherichia coli, Rattus norvegicus [Yang 1995, Zhang 2002]
- 3-Decenoyl-pantetheine -> ?; Sus scrofa [Miscowicz 1979]
- 3-Decynoyl-CoA -> ?; Sus scrofa [Miscowicz 1979]
- 3-decynoyl-N-acetylcysteamine -> 2,3-decadienoyl-N-acetylcysteamine; Sus scrofa [Miscowicz 1979]
- 3-dodecynoyl-N-acetylcysteamine -> ? (r); Sus scrofa [Miscowicz 1979]
- 3-Hexynoyl-CoA -> ?; Sus scrofa [Miscowicz 1979]
- 3-hexynoyl-N-acetylcysteamine -> ?; Sus scrofa [Miscowicz 1979]
- 3-octynoyl-N-acetylcysteamine -> ?; Sus scrofa [Miscowicz 1979]
- 3-trans-Decenoyl-CoA -> 2-trans-Decenoyl-CoA; Homo sapiens, Rattus norvegicus, Saccharomyces cerevisiae [Palossari 1990a, Kilponen 1990, Kilponen 1993, Onwukwe 2015a, Onwukwe 2015b]
- 3-trans-Decenoyl-CoA -> 2-trans-Decenoyl-CoA (42% of the activity relative to 3-cis-hexenoyl-CoA); Cucumis sativus [Engeland 1991]
- 3-trans-dodecenoyl-CoA -> 2-trans-dodecenoyl-CoA; Rattus norvegicus, Sus scrofa, Bos taurus, Homo sapiens [Yokota 1993, Euler-Bertram 1990, Kilponen 1990, Kilponen 1993]
- 3-trans-dodecenoyl-CoA -> 2-trans-dodecenoyl-CoA (89% of the activity relative to 3-cis-hexenoyl-CoA); Cucumis sativus [Engeland 1991]
- 3-trans-Hexadecenoyl-CoA -> 2-trans-Hexadecenoyl-CoA; Rattus norvegicus [Kilponen 1990]
- 3-trans-Hexenoyl-CoA -> 2-trans-Hexenoyl-CoA; Sus scrofa, Homo sapiens, Rattus norvegicus, Saccharomyces cerevisiae [Miscowicz 1979, Palossari 1990a, Palossari 1990b, Kilponen 1990, Kilponen 1993, Gurvitz 1999, Mursula 2004, Zhang 2002, Li 2002, Yu 2006, Onwukwe 2015a, Justus 2014, Onwukwe 2015b]
- 3-trans-Hexenoyl-CoA -> 2-trans-Hexenoyl-CoA (2.8% of the activity relative to 3-cis-hexenoyl-CoA); Cucumis sativus [Engeland 1991]
- 3-trans-octenoyl-CoA -> 2-trans-octenoyl-CoA; Rattus norvegicus [Zhang 2002]
- 3-trans-octenoyl-CoA -> 2-trans-octenoyl-CoA (40% of the activity relative to 3-cis-hexenoyl-CoA); Cucumis sativus [Engeland 1991]
- 3-trans-tetradecenoyl-CoA -> 2-trans-tetradecenoyl-CoA; Rattus norvegicus [Zhang 2002]
- trans-2-hexenoyl-CoA + H2O -> 3-hydroxyhexanoyl-CoA (K242C mutation allows Delta3-Delta2-enoyl-CoA isomerase to acquire enoyl-CoA hydratase activity); Rattus norvegicus [Yu 2006]
- trans-3-hexenoyl-CoA -> trans-2-hexenoyl-CoA; Saccharomyces cerevisiae, Rattus norvegicus [Mursula 2004, Yu 2006]

Metals and ions:
- no requirement for metal ions; Rattus norvegicus [Stoffel 1979]

Inhibitors (-):
- 2-trans-Dodecenoic acid (competitive inhibitor of 3-cis-dodecenoyl-CoA); Bos taurus [Euler-Bertram 1990]
- 3-Dodecynoic acid (competitive inhibitor of 3-cis-dodecenoyl-CoA); Bos taurus [Euler-Bertram 1990]
- CoA (competitive inhibitor of 3-cis-dodecenoyl-CoA); Bos taurus [Euler-Bertram 1990]
- diethyldicarbonate; Bos taurus [Euler-Bertram 1990]
- long-chain acyl-CoA thioesters; Rattus norvegicus [Stoffel 1979]
- Medium-chain acyl-CoA thioesters; Rattus norvegicus [Stoffel 1979]
- PCMB; Bos taurus [Euler-Bertram 1990]
- PCMB (0.5 mM, 50% inhibition); Rattus norvegicus [Stoffel 1979]

Ki:
- 0.5 mM for PCMB; Rattus norvegicus [Stoffel 1979]

KM:
- 0.00062 mM for trans-2-hexenoyl-CoA (pH 8, hydratase activity, mutant enzyme K242T); Rattus norvegicus [Yu 2006]
- 0.0026 mM for trans-2-hexenoyl-CoA (pH 8, hydratase activity, mutant enzyme K242D); Rattus norvegicus [Yu 2006]
- 0.0044 mM for 2-trans,5-cis-octadienoyl-CoA (pH 8.0, 25°C, MFE1); Rattus norvegicus [Zhang 2002]
- 0.006 mM for 3-cis-tetradecenoyl-CoA (wild-type enzyme complex); Escherichia coli [Yang 1995]
- 0.0096 mM for 2-trans,5-cis-tetradecadienoyl-CoA (pH 8.0, 25°C, MFE1); Rattus norvegicus [Zhang 2002]
- 0.02 mM for 2-trans,5-cis-tetradecadienoyl-CoA (pH 8.0, 25°C, MECI); Rattus norvegicus [Zhang 2002]
- 0.021 mM for 3-cis-tetradecenoyl-CoA (pH 8.0, 25°C, ECI); Rattus norvegicus [Zhang 2002]
- 0.021 mM for 3-trans-dodecenoyl-CoA; Bos taurus [Euler-Bertram 1990]
- 0.028 mM for 3-trans-octenoyl-CoA (pH 8.0, 25°C, MFE1); Rattus norvegicus [Zhang 2002]
- 0.029 mM for 2-trans,5-cis-tetradecadienoyl-CoA (pH 8.0, 25°C, ECI); Rattus norvegicus [Zhang 2002]
- 0.029 mM for 3-trans-tetradecenoyl-CoA (pH 8.0, 25°C, ECI); Rattus norvegicus [Zhang 2002]
- 0.03 mM for 3-trans-hexenoyl-CoA (mutant K242D, pH 8.0); Rattus norvegicus [Yu 2006]
- 0.03 mM for trans-3-hexenoyl-CoA (25°C, pH 7.5, mutant enzyme K242D); Rattus norvegicus [Yu 2006]
- 0.031 mM for 3-cis-hexenoyl-CoA (pH 8.0, 25°C, MFE1); Rattus norvegicus [Zhang 2002]
- 0.032 mM for 3-cis-dodecenoyl-CoA; Bos taurus [Euler-Bertram 1990]
- 0.032 mM for 3-cis-octenoyl-CoA (pH 8.0, 25°C, MFE1); Rattus norvegicus [Zhang 2002]
- 0.032 mM for 3-trans-tetradecenoyl-CoA (pH 8.0, 25°C, MFE1); Rattus norvegicus [Zhang 2002]
- 0.038 mM for 3-trans-hexenoyl-CoA (pH 8.0, 25°C, MFE1); Rattus norvegicus [Zhang 2002]
- 0.04 mM for 3-hexenoyl-CoA (pI 7.01 enzyme); Sus scrofa [Miscowicz 1979]
- 0.045 mM for 3-cis-tetradecenoyl-CoA (pH 8.0, 25°C, MFE1); Rattus norvegicus [Zhang 2002]
- 0.048 mM for 3-trans-hexenoyl-CoA (wild-type, pH 8.0); Rattus norvegicus [Yu 2006]
- 0.048 mM for 3-trans-tetradecenoyl-CoA (pH 8.0, 25°C, MECI); Rattus norvegicus [Zhang 2002]
- 0.048 mM for trans-3-hexenoyl-CoA (25°C, pH 7.5, wild-type enzyme); Rattus norvegicus [Yu 2006]
- 0.05 mM for 3-trans-decenoyl-CoA (wild type enzyme, at pH 8.5 and 25°C); Saccharomyces cerevisiae [Onwukwe 2015a]
- 0.057 mM for 3-cis-tetradecenoyl-CoA (pH 8.0, 25°C, MECI); Rattus norvegicus [Zhang 2002]
- 0.072 mM for 3-trans-hexenoyl-CoA (wild type enzyme, at pH 8.5 and 25°C); Saccharomyces cerevisiae [Onwukwe 2015a]
- 0.076 mM for 3-trans-hexenoyl-CoA (mutant K242T, pH 8.0); Rattus norvegicus [Yu 2006]
- 0.076 mM for trans-3-hexenoyl-CoA (25°C, pH 7.5, mutant enzyme K242T); Rattus norvegicus [Yu 2006]
- 0.08 mM for 3-trans-hexenoyl-CoA (mutant D149E, pH 8.0); Rattus norvegicus [Yu 2006]
- 0.08 mM for trans-3-hexenoyl-CoA (25°C, pH 7.5, mutant enzyme D149E); Rattus norvegicus [Yu 2006]
- 0.081 mM for 3-trans-hexenoyl-CoA (pH 7.5, 25°C); Rattus norvegicus [Li 2002]
- 0.0834 mM for 3-trans-decenoyl-CoA (full length enzyme, at pH 8.5 and 25°C); Homo sapiens [Onwukwe 2015b]
- 0.084 mM for 2-trans,5-cis-octadienoyl-CoA (pH 8.0, 25°C, MECI); Rattus norvegicus [Zhang 2002]
- 0.089 mM for 3-cis-tetradecenoyl-CoA (mutant enzyme complex alpha/Glu139Gln); Escherichia coli [Yang 1995]
- 0.089 mM for 3-trans-hexenoyl-CoA (mutant K242R, pH 8.0); Rattus norvegicus [Yu 2006]
- 0.089 mM for trans-3-hexenoyl-CoA (25°C, pH 7.5, mutant enzyme K242R); Rattus norvegicus [Yu 2006]
- 0.09 mM for 3-trans-hexenoyl-CoA (pI 7.01 enzyme); Sus scrofa [Miscowicz 1979]
- 0.1 mM for 3-cis-octenoyl-CoA (pH 8.0, 25°C, ECI); Rattus norvegicus [Zhang 2002]
- 0.1 mM for 3-trans-hexenoyl-CoA (mutant K242F, pH 8.0); Rattus norvegicus [Yu 2006]
- 0.1 mM for trans-3-hexenoyl-CoA (25°C, pH 7.5, mutant enzyme K242F); Rattus norvegicus [Yu 2006]
- 0.11 mM for 3-trans-hexenoyl-CoA (pI 6.83 enzyme); Sus scrofa [Miscowicz 1979]
- 0.12 mM for 3-trans-hexenoyl-CoA (mutant K242C, pH 8.0); Rattus norvegicus [Yu 2006]
- 0.12 mM for 3-trans-octenoyl-CoA (pH 8.0, 25°C, ECI); Rattus norvegicus [Zhang 2002]
- 0.12 mM for trans-3-hexenoyl-CoA (25°C, pH 7.5, mutant enzyme K242C); Rattus norvegicus [Yu 2006]
- 0.1385 mM for 3-trans-hexenoyl-CoA (full length enzyme, at pH 8.5 and 25°C); Homo sapiens [Onwukwe 2015b]
- 0.14 mM for 3-cis-hexenoyl-CoA (pI 7.01 enzyme); Sus scrofa [Miscowicz 1979]
- 0.15 mM for 3-cis-octenoyl-CoA (pH 8.0, 25°C, MECI); Rattus norvegicus [Zhang 2002]
- 0.15 mM for 3-hexenoyl-CoA (pI 6.83 enzyme); Sus scrofa [Miscowicz 1979]
- 0.17 mM for 2-trans,5-cis-octadienoyl-CoA (pH 8.0, 25°C, ECI); Rattus norvegicus [Zhang 2002]
- 0.17 mM for 3-cis-hexenoyl-CoA; Cucumis sativus [Engeland 1991]
- 0.19 mM for 3-trans-octenoyl-CoA (pH 8.0, 25°C, MECI); Rattus norvegicus [Zhang 2002]
- 0.24 mM for 3-cis-hexenoyl-CoA (pH 8.0, 25°C, MECI); Rattus norvegicus [Zhang 2002]
- 0.24 mM for 3-decynoyl-N-acetylcysteamine (pI 7.01 enzyme); Sus scrofa [Miscowicz 1979]
- 0.27 mM for 3-cis-hexenoyl-CoA (pI 6.83 enzyme); Sus scrofa [Miscowicz 1979]
- 0.28 mM for 3-dodecynoyl-N-acetylcysteamine (pI 7.01 enzyme); Sus scrofa [Miscowicz 1979]
- 0.31 mM for trans-2-hexenoyl-CoA (pH 8, hydratase activity, mutant enzyme K242C); Rattus norvegicus [Yu 2006]
- 0.47 mM for 3-trans-hexenoyl-CoA (pH 8.0, 25°C, MECI); Rattus norvegicus [Zhang 2002]
- 0.5 mM for 3-dodecynoyl-N-acetylcysteamine (pI 6.57 enzyme); Sus scrofa [Miscowicz 1979]
- 0.52 mM for 3-decynoyl-N-acetylcysteamine (pI 6.83 enzyme); Sus scrofa [Miscowicz 1979]
- 0.68 mM for 3-octynoyl-N-acetylcysteamine (pI 7.01 enzyme); Sus scrofa [Miscowicz 1979]
- 0.81 mM for 3-decynoyl-N-acetylcysteamine (pI 6.57 enzyme); Sus scrofa [Miscowicz 1979]
- 0.97 mM for 3-dodecynoyl-N-acetylcysteamine (pI 6.83 enzyme); Sus scrofa [Miscowicz 1979]
- 1 mM for 3-octynoyl-N-acetylcysteamine (pI 6.57 enzyme); Sus scrofa [Miscowicz 1979]
- 1.2 mM for 3-cis-hexenoyl-CoA (pH 8.0, 25°C, ECI); Rattus norvegicus [Zhang 2002]
- 1.6 mM for 3-octynoyl-N-acetylcysteamine (pI 6.83 enzyme); Sus scrofa [Miscowicz 1979]
- 1.6 mM for 3-trans-hexenoyl-CoA (pH 8.0, 25°C, ECI); Rattus norvegicus [Zhang 2002]
- 2.1 mM for 3-hexynoyl-N-acetylcysteamine (pI 7.01 enzyme); Sus scrofa [Miscowicz 1979]
- 4 mM for 3-hexynoyl-N-acetylcysteamine (pI 6.57 enzyme); Sus scrofa [Miscowicz 1979]
- 7.2 mM for 3-hexynoyl-N-acetylcysteamine (pI 6.83 enzyme); Sus scrofa [Miscowicz 1979]

Enzyme: EC 5.3.3.8: dodecenoyl-CoA isomerase.
Class: Isomerases > Intramolecular oxidoreductases > Transposing C=C bonds
Synonyms: 2,3-Enoyl-CoA isomerase, 2,3-trans-enoyl-CoA isomerase, 3,2-trans-Enoyl-CoA isomerase, 3,2-trans-enoyl-coenzyme A isomerase, 3-2trans-Enoyl-CoA isomerase, 3-cis-2-trans-Enoyl-CoA isomerase, Acetylene-allene isomerase, AtECI1, AtECI2, AtECI3, D3,D2-enoyl-CoA isomerase, DCI, DELTA3,DELTA2-enoyl CoA isomerase, DELTA3,DELTA2-enoyl-CoA isomerase, DELTA3-cis,DELTA2-trans-Enoyl-CoA isomerase, DELTA3-cis-DELTA2-trans-enoyl-CoA isomerase, Delta3-Delta2-enoyl-CoA isomerase, dodecenoyl coenzyme A DELTA isomerase, Dodecenoyl-CoA delta-isomerase, dodecenoyl-CoA DELTA3-cis-DELTA2-trans-isomerase, dodecenoyl-coenzyme A DELTA isomerase, ECI, ECI1, Eci1p, Hepatocellular carcinoma-associated antigen 88, Isomerase, dodecenoyl coenzyme A Delta-, Long-chain DELTA3,DELTA2-enoyl-CoA isomerase, MECI, MFE1, PECI, Short chain DELTA3,DELTA2-enoyl-CoA isomerase
MetaCyc pathways: 10-cis-heptadecenoyl-CoA degradation (yeast); 10-trans-heptadecenoyl-CoA degradation (reductase-dependent, yeast); 9-cis, 11-trans-octadecadienoyl-CoA degradation (isomerase-dependent, yeast); fatty acid beta-oxidation I (generic); fatty acid beta-oxidation III (unsaturated, odd number); fatty acid beta-oxidation IV (unsaturated, even number); fatty acid beta-oxidation V (unsaturated, odd number, di-isomerase-dependent); oleate beta-oxidation; oleate beta-oxidation (isomerase-dependent, yeast); oleate beta-oxidation (reductase-dependent, yeast); oleate beta-oxidation (thioesterase-dependent, yeast)
BRENDA pathways: lipid metabolism
KEGG pathways: Fatty acid degradation
Protein:
- Escherichia coli, Rattus norvegicus, Gossypium hirsutum, Cucumis sativus, Bos taurus, Sus scrofa, Homo sapiens, Mus musculus, Saccharomyces cerevisiae, Saccharomyces cerevisiae BJ1991, Escherichia coli B / ATCC 11303, Hepacivirus C, Saccharomyces cerevisiae BY4733 [Yang 1988, Yokota 1993, Stoffel 1979, Stoffel 1978, Lawson 1981, Miernyk 1981, Spratt 1984, Kärki 1987, Behrends 1988, Tomioka 1991, Muller-Newen 1991, Euler-Bertram 1990, Tomioka 1992, Palossari 1990a, Takahashi 1994, Engeland 1991, Zeelen 1992, Palossari 1991, Stoffel 1993, Yokota 1989, Muller-Newen 1993, Mursula 2000, Geisbrecht 1999a, Zhang 2002, Ren 2003]
- further papers [Mursula 2001, Li 2002, Robert 2005, Bogdawa 2005, Ren 2004, Rasmussen 2011, Geisbrecht 1999b, Justus 2014, Van Weeghel 2014]
- at least 2 isoforms in liver: 1. monofunctional mitochondrial enzyme, 2. peroxisomal enzyme forming a part of a multifunctional enzyme; Homo sapiens [Kilponen 1993]
- at least 3 DELTA3,DELTA2-enoyl-CoA isomerases: 1.mitochondrial clofibrate-inducible short-chain isomerase, 2.mitochondrial non-inducible long-chain isomerase, 3.peroxisomal isoenzyme, which is a part of a multifunctional protein; Rattus norvegicus [Kilponen 1992]
- at least three isoenzymes in liver: 1. mitochondrial short-chain preferring isomerase, 2. mitochondrial long-chain preferring isomerase, 3. peroxisomal isoenzyme, which is part of a multifunctional protein; Rattus norvegicus [Kilponen 1990]
- genes AtECI1, AtECI2, AtECI3; Arabidopsis thaliana [Goepfert 2008]
- hog; Sus scrofa [Miscowicz 1979]
- monofunctional enzyme; Homo sapiens [Kilponen 1994]
- multienzyme complex which exhibits activity of EC 4.2.1.17, EC 1.1.1.35, EC 2.3.1.16, EC 5.1.2.3 and EC 5.3.3.8; Escherichia coli [Pawar 1981]
- multifunctional enzyme with activity of Ec 5.3.3.8, EC 4.2.1.17 and EC 1.1.1.35; Mus musculus [Stark 1994]
- rat mitochondrial enoyl-CoA isomerase; Rattus sp. [Hubbard 2005]
- trifunctional enzyme which exhibits the activities of EC 5.3.3.8, EC 4.2.1.17 and EC 1.1.1.35; Rattus norvegicus [Palossari 1990b]
- wild-type and mutant enzymes alpha/Glu139Gln and alphaArg134Gln with mutations in the large alpha-subunit; multienzyme complex which exhibits activity of EC 4.2.1.17, EC 1.1.1.35, EC 2.3.1.16, EC 5.1.2.3 and EC 5.3.3.8; Escherichia coli [Yang 1995]
- Eci1 (P23965); Rattus norvegicus [Yu 2006]
- Eci1 (P23965) (monofunctional DELTA3-DELTA2-enoyl-CoA isomerase); Rattus norvegicus [Gurvitz 1999]
- ECI1 (P42126); Homo sapiens [Partanen 2004, Vydra 2008a, Walewski 2010, Rasmussen 2011, Vydra 2008b]
- ECI1 (Q05871); Saccharomyces cerevisiae [Mursula 2004, Geisbrecht 1998, Onwukwe 2015a]
- ECI2 (O75521); Homo sapiens [Onwukwe 2015b]
- Eci3 (Q78JN3); Mus musculus [Van Weeghel 2014]

References:
[Pawar 1981] Pawar, S.; Schulz, H. The structure of the multienzyme complex of fatty acid oxidation from Escherichia coli (1981), J. Biol. Chem., 256, 3894-3899.
[Yang 1988] Yang, S.Y.; Li, J.; He, X.Y.; Cosloy, S.D.; Schulz, H. Evidence that the fadB gene of the fadAB operon of Escherichia coli encodes 3-hydroxyacyl-coenzyme A (CoA) epimerase, DELTA3-cis-DELTA2-trans-enoyl-CoA isomerase, and enoyl-CoA hydratase in addition to 3-hydroxyacyl-CoA dehydrogenase (1988), J. Bacteriol., 170, 2543-2548.
[Yokota 1993] Yokota, S.; Tomioka, Y.; Suzuki, H.; Mizugaki, M. Immunocytochemical localization of DELTA3,DELTA2-enoyl-CoA isomerase and NADPH-dependent-2,4-dienoyl-CoA reductase in rat kidney (1993), Histochemistry, 99, 463-469.
[Stoffel 1979] Stoffel, W.; Ecker, W. DELTA3-cis,DELTA2-trans-Enoyl-CoA isomerase from rat liver mitochondria (1979), Methods Enzymol., 14, 99-105.
[Miscowicz 1979] Miscowicz, F.M.; Bloch, K. Purification of hog liver isomerase. Mechanism of isomerization of 3-alkenyl and 3-alkynyl thioesters (1979), J. Biol. Chem., 254, 5868-5877.
[Stoffel 1978] Stoffel, W.; Grol, M. Purification and properties of 3-cis-2-trans-enoyl-CoA isomerase (dodecenyl-CoA DELTA-isomerase) from rat liver mitochondria (1978), Hoppe-Seyler's Z. Physiol. Chem., 359, 1777-1782.
[Lawson 1981] Lawson, L.D.; Holman, R.T. beta-Oxidation of the geometric and positional isomers of octadecenoic acid by rat heart and liver mitochondria (1981), Biochim. Biophys. Acta, 665, 60-65.
[Miernyk 1981] Miernyk, J.A.; Trelease, R.N. Control of enzyme activities in cotton cotyledons during maturation and germination (1981), Plant Physiol., 67, 341-346.
[Spratt 1984] Spratt, S.K.; Black, P.N.; Ragozzino, M.M.; Nunn, W.D. Cloning, mapping, and expression of genes involved in the fatty acid-degradative multienzyme complex of Escherichia coli (1984), J. Bacteriol., 158, 535-542.
[Kärki 1987] Kärki,T.; Hakkola, E.; Hassinen, I.E.; Hiltunen, J.K. beta-Oxidation of polyunsaturated fatty acids in peroxisomes. Subcellular distribution of delta3,delta2-enoyl-CoA isomerase activity in rat liver (1987), FEBS Lett., 215, 228-232.
[Behrends 1988] Behrends, W.; Thieringer, R.; Engeland, K.; Kunau, W.H.; Kindl, H. The glycosomal beta-oxidation system in cucumber seedlings: identification of enzymes required for the degradation of unsaturated fatty acids (1988), Arch. Biochem. Biophys., 263, 170-177.
[Tomioka 1991] Tomioka, Y.; Aihara, K.; Hirose, A.; Hishinuma, T.; Mizugaki, M. Detection of heat-stable DELTA3,DELTA2-enoyl-CoA isomerase in rat liver mitochondria and peroxisomes by immunochemical study using specific antibody (1991), J. Biochem., 109, 394-398.
[Muller-Newen 1991] Muller-Newen, G.; Stoffel, W. Mitochondrial 3-2trans-enoyl-CoA isomerase. Purification, cloning, expression, and mitochondrial import of the key enzyme of unsaturated fatty acid beta-oxidation (1991), Biol. Chem. Hoppe-Seyler, 372, 613-624.
[Euler-Bertram 1990] Euler-Bertram, S.; Stoffel, W. Purification and characterization of bovine liver 3-cis-2-trans-enoyl-CoA isomerase (1990), Biol. Chem. Hoppe-Seyler, 371, 603-610.
[Stark 1994] Stark, A.; Meijer, J. Purification and characterization of a multifunctional enzyme from mouse liver peroxisomes (1994), Comp. Biochem. Physiol. B, 108, 471-480.
[Yang 1995] Yang, S.Y.; He, X.Y.; Schulz, H. Glutamate 139 of the large alpha-subunit is the catalytic base in the dehydration of both D- and L-3-hydroxyacyl-coenzyme A but not in the isomerization of DELTA3,DELTA2-enoyl-coenzyme A catalyzed by the multienzyme complex of fatty acid oxidation from Escherichia coli (1995), Biochemistry, 34, 6441-6447.
[Tomioka 1992] Tomioka, Y.; Hirose, A.; Moritani, H.; Hishinuma, T.; Hashimoto, T.; Mizugaki, M. cDNA cloning of mitochondrial delta3,delta2-enoyl-CoA isomerase of rat liver (1992), Biochim. Biophys. Acta, 1130, 109-112.
[Palossari 1990a] Palossari, P.M.; Kilponen, J.M.; Sormunen, R.T.; Hassinen, I.E.; Hiltunen, J.K. DELTA3,DELTA2-Enoyl-CoA isomerases. Characterization of the mitochondrial isoenzyme in the rat (1990), J. Biol. Chem., 265, 3347-3353.
[Palossari 1990b] Palossari, P.M.; Hiltunen, J.K. Peroxisomal bifunctional protein from rat liver is a trifunctional enzyme possessing 2-enoyl-CoA hydratase, 3-hydroxyacyl-CoA dehydrogenase, and DELTA3,DELTA2-enoyl-CoA isomerase activities (1990), J. Biol. Chem., 265, 2446-2449.
[Kilponen 1994] Kilponen, J.M.; Häyrinen, H.M.; Rehn, M.; Hiltunen, J.K. cDNA cloning and amino acid sequence of human mitochondrial DELTA3DELTA2-enoyl-CoA isomerase: comparison of the human enzyme with its rat counterpart, mitochondrial short-chain isomerase (1994), Biochem. J., 300, 1-5.
[Takahashi 1994] Takahashi, Y.; Hirata, Y.; Burstein, Y.; Listowsky, I. DELTA3,DELTA2-enoyl-CoA isomerase is the protein that copurifies with human glutathione S-transferase from S-hexylglutathione affinity matrices (1994), Biochem. J., 304, 849-852.
[Kilponen 1990] Kilponen, J.M.; Palosaari, P.M.; Hiltunen, J.K. Occurence of a long-chain DELTA3,DELTA2-enoyl-CoA isomerase in rat liver (1990), Biochem. J., 269, 223-226.
[Kilponen 1993] Kilponen, J.M.; Hiltunen, J.K. beta-Oxidation of unsaturated fatty acids in humans. Isoforms of DELTA3,DELTA2-enoyl-CoA isomerase (1993), FEBS Lett., 322, 299-303.
[Engeland 1991] Engeland, K.; Kindl, H. Purification and characterization of a plant peroxisomal DELTA2,DELTA3-enoyl-CoA isomerase acting on 3-cis-enoyl-CoA and 3-trans-enoyl-CoA (1991), Eur. J. Biochem., 196, 699-705.
[Zeelen 1992] Zeelen, J.P.; Pauptit, R.A.; Wierenga, R.A.; Kunau, W.H.; Hiltunen, J.K. Crystallization and preliminary X-ray diffraction studies of mitochondrial short-chain delta3,delta2-enoyl-CoA isomerase from rat liver (1992), J. Mol. Biol., 224, 273-275.
[Palossari 1991] Palossari, P.M.; Vihinen, M.; Mäntsälä.P.I.; Alexson, S.E.H.; Pihlajaniemi, T.; Hiltunen, J.K. Amino acid sequence similarities of the mitochondrial short chain DELTA3,DELTA2-enoyl-CoA isomerase and peroxisomal multifunctional DELTA3,DELTA2-enoyl-CoA isomerase, 2-enoyl-CoA hydratase, 3-hydroxyacyl-CoA dehydrogenase enzyme in rat liver. The proposed occurence of isomerization and hydratation in the same catalytic domain of the multifunctional enzyme (1991), J. Biol. Chem., 266, 10750-10753.
[Stoffel 1993] Stoffel, W.; Duker, M.; Hofmann, K. Molecular cloning and gene organization of the mouse mitochondrial 3,2-trans-enoyl-CoA isomerase (1993), FEBS Lett., 333, 119-122.
[Yokota 1989] Yokota, S.; Hirose, A.; Mizugaki, M. Immunocytochemical localization of DELTA3,DELTA2-enoyl-CoA isomerase in rat liver. The effects of di-(2-ethylhexyl)phthalate, a peroxisome proliferator (1989), Biol. Cell., 66, 327-334.
[Kilponen 1992] Kilponen, J.M.; Palosaari, P.M.; Sormunen, R.T.; Vihinen, M.; Hiltunen, J.K. Isoenzymes of DELTA3,DELTA2-enoyl-CoA isomerase in rat liver (1992), Prog. Clin. Biol. Res. , 375, 33-40.
[Muller-Newen 1993] Muller-Newen, G.; Stoffel, W. Site-directed mutagenesis of putative active-site amino acid residues of 3,2-trans-enoyl-CoA isomerase, conserved within the low-homology isomerase/hydratase enzyme family (1993), Biochemistry, 32, 11405-11412.
[Mursula 2000] Mursula, A.M.; van Aalten, D.M.; Modis, Y.; Hiltunen, J.K.; Wierenga, R.K. Crystallization and X-ray diffraction analysis of peroxisomal DELTA3-DELTA2-enoyl-CoA isomerase from Saccharomyces cerevisiae (2000), Acta Crystallogr. Sect. D, 56, 1020-1023.
[Gurvitz 1999] Gurvitz, A.; Wabnegger, L.; Yagi, A.I.; Binder, M.; Hartig, A.; Ruis, H.; Hamilton, B.; Dawes, I.W.; Hiltunen, J.K.; Rottensteiner, H. Function of human mitochondrial 2,4-dienoyl-CoA reductase and rat monofunctional DELTA3-DELTA2-enoyl-CoA isomerase in beta-oxidation of unsaturated fatty acids (1999), Biochem. J., 344, 903-914.
[Mursula 2004] Mursula, A.M.; Hiltunen, J.K.; Wierenga, R.K. Structural studies on DELTA3-DELTA2-enoyl-CoA isomerase: the variable mode of assembly of the trimeric disks of the crotonase superfamily (2004), FEBS Lett., 557, 81-87.
[Geisbrecht 1998] Geisbrecht, B.V.; Zhu, D.; Schulz, K.; Nau, K.; Morrell, J.C.; Geraghty, M.; Schulz, H.; Erdmann, R.; Gould, S.J. Molecular characterization of Saccharomyces cerevisiae DELTA3, DELTA2-enoyl-CoA isomerase (1998), J. Biol. Chem., 273, 33184-33191.
[Geisbrecht 1999a] Geisbrecht, B.V.; Zhang, D.; Schulz, H.; Gould, S.J. Characterization of PECI, a novel monofunctional DELTA(3),DELTA(2)-enoyl-CoA isomerase of mammalian peroxisomes (1999), J. Biol. Chem., 274, 21797-21803.
[Zhang 2002] Zhang, D.; Yu, W.; Geisbrecht, B.V.; Gould, S.J.; Sprecher, H.; Schulz, H. Functional characterization of DELTA3,DELTA2-enoyl-CoA isomerases from rat liver (2002), J. Biol. Chem., 277, 9127-9132.
[Ren 2003] Ren, Y.; Schulz, H. Metabolic functions of the two pathways of oleate beta-oxidation double bond metabolism during the beta-oxidation of oleic acid in rat heart mitochondria (2003), J. Biol. Chem., 278, 111-116.
[Mursula 2001] Mursula, A.M.; van Aalten, D.M.; Hiltunen, J.K.; Wierenga, R.K. The crystal structure of DELTA3-DELTA2-enoyl-CoA isomerase (2001), J. Mol. Biol., 309, 845-853.
[Li 2002] Li, D.; Wong, C.K.; Yu, W.H.; Li, P. Cloning, expression, and purification of the functional DELTA3-DELTA2-enoyl-CoA isomerase fusion protein (2002), Protein Expr. Purif., 26, 35-41.
[Robert 2005] Robert, J.; Marchesini, S.; Delessert, S.; Poirier, Y. Analysis of the beta-oxidation of trans-unsaturated fatty acid in recombinant Saccharomyces cerevisiae expressing a peroxisomal PHA synthase reveals the involvement of a reductase-dependent pathway (2005), BIOCHIM. BIOPHYS. ACTA, 1734, 169-177.
[Bogdawa 2005] Bogdawa, H.; Delessert, S.; Poirier, Y. Analysis of the contribution of the beta-oxidation auxiliary enzymes in the degradation of the dietary conjugated linoleic acid 9-cis-11-trans-octadecadienoic acid in the peroxisomes of Saccharomyces cerevisiae (2005), BIOCHIM. BIOPHYS. ACTA, 1735, 204-213.
[Ren 2004] Ren, Y.; Aguirre, J.; Ntamack, A.G.; Chu, C.; Schulz, H. An alternative pathway of oleate beta-oxidation in Escherichia coli involving the hydrolysis of a dead end intermediate by a thioesterase (2004), J. Biol. Chem., 279, 11042-11050.
[Partanen 2004] Partanen, S.T.; Novikov, D.K.; Popov, A.N.; Mursula, A.M.; Hiltunen, J.K.; Wierenga, R.K. The 1.3 A crystal structure of human mitochondrial DELTA3-DELTA2-enoyl-CoA isomerase shows a novel mode of binding for the fatty acyl group (2004), J. Mol. Biol., 342, 1197-1208.
[Hubbard 2005] Hubbard, P.A.; Yu, W.; Schulz, H.; Kim, J.J. Domain swapping in the low-similarity isomerase/hydratase superfamily: the crystal structure of rat mitochondrial DELTA3, DELTA2-enoyl-CoA isomerase (2005), Protein Sci., 14, 1545-1555.
[Yu 2006] Yu, W.; Chu, X.; Deng, G.; Liu, X.; Chen, G.; Li, D. Mutation of Lys242 allows DELTA3-DELTA2-enoyl-CoA isomerase to acquire enoyl-CoA hydratase activity (2006), Biochim. Biophys. Acta, 1760, 1874-1883.
[Vydra 2008a] Vydra, J.; Selicharova, I.; Smutna, K.; Sanda, M.; Matouskova, E.; Burskova, E.; Prchalova, M.; Velenska, Z.; Coufal, D.; Jiracek, J. Two-dimensional electrophoretic comparison of metastatic and non-metastatic human breast tumors using in vitro cultured epithelial cells derived from the cancer tissues (2008), BMC Cancer, 8, 107.
[Goepfert 2008] Goepfert, S.; Vidoudez, C.; Tellgren-Roth, C.; Delessert, S.; Hiltunen, J.K.; Poirier, Y. Peroxisomal DELTA(3),DELTA(2)-enoyl CoA isomerases and evolution of cytosolic paralogues in embryophytes (2008), Plant J., 56, 728-742.
[Walewski 2010] Walewski, J.L.; Ge, F.; Gagner, M.; Inabnet, W.B.; Pomp, A.; Branch, A.D.; Berk, P.D. Adipocyte accumulation of long-chain fatty acids in obesity is multifactorial, resulting from increased fatty acid uptake and decreased activity of genes involved in fat utilization (2010), Obes. Surg., 20, 93-107.
[Rasmussen 2011] Rasmussen, A.L.; Diamond, D.L.; McDermott, J.E.; Gao, X.; Metz, T.O.; Matzke, M.M.; Carter, V.S.; Belisle, S.E.; Korth, M.J.; Waters, K.M.; Smith, R.D.; Katze, M.G. Systems virology identifies a mitochondrial fatty acid oxidation enzyme, dodecenoyl coenzyme A delta isomerase, required for hepatitis C virus replication and likely pathogenesis (2011), J. Virol., 85, 11646-11654.
[Geisbrecht 1999b] Geisbrecht, B.; Schulz, K.; Nau, K.; Geraghty, M.; Schulz, H.; Erdmann, R.; Gould, S. Preliminary characterization of Yor180Cp Identification of a novel peroxisomal protein of Saccharomyces cerevisiae involved in fatty acid metabolism (1999), Biochem. Biophys. Res. Commun., 260, 28-34 .
[Onwukwe 2015a] Onwukwe, G.U.; Koski, M.K.; Pihko, P.; Schmitz, W.; Wierenga, R.K. Structures of yeast peroxisomal DELTA3,DELTA2-enoyl-CoA isomerase complexed with acyl-CoA substrate analogues the importance of hydrogen-bond networks for the reactivity of the catalytic base and the oxyanion hole (2015), Acta Crystallogr. Sect. D, 71, 2178-2191 .
[Justus 2014] Justus, J.; Weigand, E. The effect of a moderate zinc deficiency and dietary fat source on the activity and expression of the DELTA3DELTA2-enoyl-CoA isomerase in the liver of growing rats (2014), Biol. Trace Elem. Res., 158, 365-375 .
[Vydra 2008b] Vydra, J.; Selicharova, I.; Smutna, K.; Sanda, M.; Matouskova, E.; Burskova, E.; Prchalova, M.; Velenska, Z.; Coufal, D.; Jiracek, J. Two-dimensional electrophoretic comparison of metastatic and non-metastatic human breast tumors using in vitro cultured epithelial cells derived from the cancer tissues (2008), BMC Cancer, 8, 107 .
[Van Weeghel 2014] Van Weeghel, M.; Ofman, R.; Argmann, C.; Ruiter, J.; Claessen, N.; Oussoren, S.; Wanders, R.; Aten, J.; Houten, S. Identification and characterization of Eci3, a murine kidney-specific DELTA3,DELTA2-enoyl-CoA isomerase (2014), FASEB J., 28, 1365-1374 .
[Onwukwe 2015b] Onwukwe, G.U.; Kursula, P.; Koski, M.K.; Schmitz, W.; Wierenga, R.K. Human DELTA3,DELTA2-enoyl-CoA isomerase, type 2 a structural enzymology study on the catalytic role of its ACBP domain and helix-10 (2015), FEBS J., 282, 746-768 .